Plxna4 (MGI:MGI:2179061)
GO-CAM causal activity model. Organism: Mus musculus.

Annotated activities:
- Plxna4 acts causally upstream of or within sympathetic nervous system development (results in development of sympathetic nervous system) [mutant phenotype: PMID 15814794]
- Plxna4 acts causally upstream of or within trigeminal nerve morphogenesis [mutant phenotype: PMID 15814794]
- Plxna4 acts causally upstream of or within regulation of axon extension involved in axon guidance [mutant phenotype: PMID 15814794]
- Plxna4 acts causally upstream of or within nervous system development [genetic interaction: PMID 12591607]
- Plxna4 acts causally upstream of or within chemorepulsion of branchiomotor axon [mutant phenotype: PMID 15814794]
- Plxna4 acts causally upstream of or within regulation of negative chemotaxis [mutant phenotype: PMID 15814794]
- Plxna4 acts causally upstream of or within semaphorin-plexin signaling pathway [genetic interaction: PMID 12591607]
- Plxna4 acts causally upstream of or within glossopharyngeal nerve morphogenesis [mutant phenotype: PMID 15814794]
- Plxna4 acts causally upstream of or within facial nerve morphogenesis [mutant phenotype: PMID 15814794]
- Plxna4 acts causally upstream of or within cranial nerve morphogenesis [mutant phenotype: PMID 15814794]
- Plxna4 acts causally upstream of or within vagus nerve morphogenesis [mutant phenotype: PMID 15814794]
- Plxna4 acts causally upstream of or within axon guidance [mutant phenotype: PMID 15814794]
- Plxna4 acts causally upstream of or within anterior commissure morphogenesis [mutant phenotype: PMID 15814794]
- Plxna4 acts causally upstream of or within neuron projection morphogenesis (occurs in neuron) [mutant phenotype: PMID 15814794]
- Plxna4 acts causally upstream of or within postganglionic parasympathetic fiber development [mutant phenotype: PMID 15814794]
- Plxna4 has protein binding; input Sema6a [physical interaction: PMID 15814794]
- Plxna4 has protein binding; input Sema6b [physical interaction: PMID 15814794]
- Plxna4 has semaphorin receptor activity [genetic interaction: PMID 12591607]
Other statements:
- Plxna4 (located in plasma membrane) [sequence similarity: PMID 12591607]